Reaction: L-arabinose:NADP+ 1-oxidoreductase
KEGG reaction R10787

Equation:
L-Arabinose + NADP+ <=> L-Arabinono-1,4-lactone + NADPH + H+

Compounds:
* NADPH (C00005, C21H30N7O17P3)
* NADP+ (C00006, C21H29N7O17P3)
* H+ (C00080, H)
* L-Arabinose (C00259, C5H10O5)
* L-Arabinono-1,4-lactone (C01114, C5H8O5)

Substrate-product pairs:
* NADPH / NADP+ (RC00001)
* L-Arabinose / L-Arabinono-1,4-lactone (RC00187)

Pathways:
* Ascorbate and aldarate metabolism (map00053)
* Metabolic pathways (map01100)

Enzymes:
* L-arabinose 1-dehydrogenase [NAD(P)+] (EC 1.1.1.376)

Orthologs:
* L-arabinose 1-dehydrogenase (araA, K13873)
* L-arabinose 1-dehydrogenase [NAD(P)+] (araDH, K19660)

Cross-references:
* RHEA: 42667
